Haiman2020 - Full Kinase Regulatory Model of Erythrocyte Glycolysis (BioModels MODEL2012150001): Exchange and demand reactions
Organism: an unnamed organism
9 reactions.

Boundary reactions, cytosol, leaves the system: AMP.
Boundary reactions, cytosol, both ways: Pyruvate; L-Lactate; D-Glucose; AMP; H+; H2O; Phosphate; Oxygen.